Reaction: beta-D-glucose + Cyanidin 3-O-[6-O-(6-O-4-hydroxycinnamoyl-beta-D-glucosyl)-2-O-beta-D-xylosyl-beta-D-galactoside] = Cyanidin 3-O-(6''-glucosyl-2''-xylosylgalactoside) + 1-O-[(E)-4-coumaroyl]-beta-D-glucose
Mass and charge balanced.
Compounds:
- beta-D-glucose (MNXM1364060; chebi:15903), C6H12O6, charge 0, SMILES OC[C@H]1O[C@@H](O)[C@H](O)[C@@H](O)[C@@H]1O
- Cyanidin 3-O-[6-O-(6-O-4-hydroxycinnamoyl-beta-D-glucosyl)-2-O-beta-D-xylosyl-beta-D-galactoside] (MNXM1368964; seedM:cpd31114), C41H44O22, charge 0, SMILES O=C(/C=C/C1=CC=C(O)C=C1)OC[C@H]1O[C@@H](OC[C@H]2O[C@@H](OC3=C(C4=CC=C(O)C(O)=C4)OC4=CC(O)=CC(=O)C4=C3)[C@H](O[C@@H]3OC[C@@H](O)[C@H](O)[C@H]3O)[C@@H](O)[C@H]2O)[C@H](O)[C@@H](O)[C@@H]1O
- Cyanidin 3-O-(6''-glucosyl-2''-xylosylgalactoside) (MNXM1368534; seedM:cpd05519), C32H38O20, charge 0, SMILES O=C1C=C(O)C=C2OC(C3=CC=C(O)C(O)=C3)=C(O[C@@H]3O[C@H](CO[C@@H]4O[C@H](CO)[C@@H](O)[C@H](O)[C@H]4O)[C@H](O)[C@H](O)[C@H]3O[C@@H]3OC[C@@H](O)[C@H](O)[C@H]3O)C=C12
- 1-O-[(E)-4-coumaroyl]-beta-D-glucose (MNXM8980; chebi:71498), C15H18O8, charge 0, SMILES O=C(/C=C/C1=CC=C(O)C=C1)O[C@@H]1O[C@H](CO)[C@@H](O)[C@H](O)[C@H]1O

The same reaction in each source database:
- ModelSEED: Cyanidin 3-O-(6''-glucosyl-2''-xylosylgalactoside) + p-Coumaroyl-D-glucose = beta-D-Glucose + Cyanidin 3-O-[6-O-(6-O-4-hydroxycinnamoyl-beta-D-glucosyl)-2-O-beta-D-xylosyl-beta-D-galactoside]

Names: 1-O-(4-hydroxycinnamoyl)-beta-D-glucose:cyanidin 3-O-(6-O-beta-D-glucosyl-2-O-beta-D-xylosyl-beta-D-galactoside) 6'''-O-(4-hydroxycinnamoyl)transferase; cyanidin 3-O-(6-O-glucosyl-2-O-xylosylgalactoside) 6'''-O-hydroxycinnamoyltransferase
EC numbers: 2.3.1.213 (cyanidin 3-O-(6-O-glucosyl-2-O-xylosylgalactoside) 6'''-O-hydroxycinnamoyltransferase)
Source identifiers: ModelSEED rxn40094
MetaNetX MNXR197406
